9 reactions in ModelSEED biochemistry, ordered through shared intermediates.

1. L-Dopachrome => DHICA
  L-Dopachrome delta7-delta2-isomerase, rxn02610; EC 5.3.3.12
2. O2 + 2 H+ + DHICA => 2 H2O + 5,6-Indolequinone-2-carboxylic acid
  RXN-11406.c, rxn21787
3. Indole-5,6-quinone + 5,6-Indolequinone-2-carboxylic acid <=> CPD-12378
  RXN-11408.c, rxn21789
4. CPD-12378 <=> Eumelanin
  RXN-11444.c, rxn21834
5. H+ + L-Dopachrome => CO2 + DHI
  R03674, rxn02611
6. O2 + 2 H+ + DHI => 2 H2O + Indole-5,6-quinone
  RXN-11404.c, rxn21786
7. DHICA + DHI + Indole-5,6-quinone + 5,6-Indolequinone-2-carboxylic acid <=> CPD-12378
  unnamed reaction, rxn43110
8. O2 + DHICA + Donor-H2 <=> 2 H2O + 5,6-Indolequinone-2-carboxylic acid + Acceptor
  unnamed reaction, rxn41694
9. O2 + DHI + Donor-H2 <=> 2 H2O + Indole-5,6-quinone + Acceptor
  unnamed reaction, rxn46100

These steps belong to the MetaCyc pathway eumelanin biosynthesis.
Classes: Other Biosynthesis